Relations of Homo sapiens CSN3 in Comparative Toxicogenomics Database, through Pathway Commons
Pathway Commons computed the links between genes from records about chemicals. Many just mean that two genes share a chemical or a treatment in the cited papers.

CSN3 has its expression controlled by PPARA [PMID 19710929].
CSN3 is affected by CGP 52608 [PMID 28238834]; benzo[a]pyrene [PMID 27901495]; paracetamol [PMID 26690555]; permethrin [PMID 37047231]; pirinixic acid [PMID 19710929].
CSN3 is in a complex with RORA.